LPS lipid A biosynthesis in Ruthia magnifica subsp. Calyptogena magnifica

Class: Bacterial outer membrane biogenesis

Member: Bifunctional protein GlmU, gene glmU (Rmag_1030), UniProt A1AXS8, EC 2.7.7.23, 2.3.1.157
  alpha-D-glucosamine 1-phosphate + acetyl-CoA = N-acetyl-alpha-D-glucosamine 1-phosphate + CoA + H(+) [RHEA:13725]
  N-acetyl-alpha-D-glucosamine 1-phosphate + UTP + H(+) = UDP-N-acetyl-alpha-D-glucosamine + diphosphate [RHEA:13509]
  Cofactors: Mg(2+)
  Location: Cytoplasm
  Function: Catalyzes the last two sequential reactions in the de novo biosynthetic pathway for UDP-N-acetylglucosamine (UDP-GlcNAc). The C-terminal domain catalyzes the transfer of acetyl group from acetyl coenzyme A to glucosamine-1-phosphate (GlcN-1-P) to produce N-acetylglucosamine-1-phosphate (GlcNAc-1-P), which is converted into UDP-GlcNAc by the transfer of uridine 5-monophosphate (from uridine 5-triphosphate), a reaction catalyzed by the N-terminal domain.
  Evidence for the pathway: by sequence model
Member: UDP-3-O-acylglucosamine N-acyltransferase, gene lpxD (Rmag_0554), UniProt A1AWJ9, EC 2.3.1.191
  a UDP-3-O-[(3R)-3-hydroxyacyl]-alpha-D-glucosamine + a (3R)-hydroxyacyl-[ACP] = a UDP-2-N,3-O-bis[(3R)-3-hydroxyacyl]-alpha-D-glucosamine + holo-[ACP] + H(+) [RHEA:53836]
  Function: Catalyzes the N-acylation of UDP-3-O-acylglucosamine using 3-hydroxyacyl-ACP as the acyl donor. Is involved in the biosynthesis of lipid A, a phosphorylated glycolipid that anchors the lipopolysaccharide to the outer membrane of the cell.
  Evidence for the pathway: by sequence model
